Target: PBDC1
Organism: Homo sapiens
Identifier: Q9BVG4
Protein name: Protein PBDC1

Regulation collected from pathway and interaction resources:
E2F4 (Transcription factor E2F4) regulates transcription of PBDC1 [HTRIdb; PMID 17531812]
Transcription factors without a cited paper, each represses transcription of PBDC1: YY1 [HOCOMOCO, JASPAR, ORegAnno, DoRothEA confidence A]

Intercellular roles and location: intracellular